MOCO_RNA_motif regulon
Reinekea sp. MED297, RegPrecise 3

Biological process: Molybdopterin biosynthesis; Molybdenum homeostasis
Effector: Molybdenum
Regulator family: RF01055
Regulog: MOCO_RNA_motif - Oceanospirillales/Alteromonadales
Regulator type: RNA regulatory element
Size: 9 genes in 1 operons
Method: comparative genomics reconstruction; positions are relative to the first gene's start codon

Regulated operons:
- moaA-mobA-moaB-moaC-moaD-moaE-modA-modB-modC. Element: ATTAAGCAATACACC... at -120 (score 77.5). Genes: moaA (MED297_14620): Molybdenum cofactor biosynthesis protein MoaA; mobA (MED297_14625): Molybdopterin-guanine dinucleotide biosynthesis protein MobA; moaB (MED297_14630): Molybdenum cofactor biosynthesis protein MoaB; moaC (MED297_14635): Molybdenum cofactor biosynthesis protein MoaC; moaD (MED297_14640): Molybdenum cofactor biosynthesis protein MoaD; Molybdopterin converting factor subunit 1; moaE (MED297_14645): Molybdenum cofactor biosynthesis protein MoaE; modA (MED297_14650): Molybdenum ABC transporter, periplasmic molybdenum-binding protein ModA (TC 3.A.1.8.1); modB (MED297_14655): Molybdenum transport system permease protein ModB (TC 3.A.1.8.1); modC (MED297_14660): Molybdenum transport ATP-binding protein ModC (TC 3.A.1.8.1).
